Organism: Homo sapiens

Regulation collected from pathway and interaction resources:
- Binding partners, no direction known: EPS15 [BioGRID, HINT, IntAct; PMID 21762413, 27237791, 35271311]; [this gene product] [DIP, HINT, Lit-BM-17; PMID 17540576]

Intercellular roles and location: intracellular, intracellular intercellular related

Target: FCHO2
Identifier: Q0JRZ9
Protein name: F-BAR domain only protein 2